KDM8 (Homo sapiens): relations recorded in Comparative Toxicogenomics Database
Gene-to-gene relations here were derived automatically, often by joining two papers through a shared chemical. They need not mean that one gene acts on the other.

KDM8 controls expression of CDKN1A [PMID 26025680]; RRM2B [PMID 26025680].
KDM8 has its expression controlled by NOG [PMID 27188386]; PPARA [PMID 19710929].
KDM8 has its state changed by ABCB1 [PMID 15861398, 26025680]; ABCG2 [PMID 19232821, 26025680]; AKR1B1 [PMID 26025680, 37257577]; SLC22A4 [PMID 26025680, 37453608]; SLC22A5 [PMID 26025680, 37453608]; SLC29A4 [PMID 26025680, 37453608]; SLC9A1 [PMID 26025680].
KDM8 is affected by CGP 52608 [PMID 28238834]; N-Nitrosopyrrolidine [PMID 32234424]; N-methyl-N'-nitro-N-nitrosoguanidine [PMID 26025680]; O-methyleugenol [PMID 32234424]; all-trans-retinoic acid [PMID 33167477]; benzo[a]pyrene [PMID 22316170, 27901495, 32234424]; dorsomorphin [PMID 27188386]; doxorubicin [PMID 26025680]; leflunomide [PMID 28988120]; ozone [PMID 35430440]; paracetamol [PMID 29067470]; perfluorononanoic acid [PMID 32588087]; pirinixic acid [PMID 19710929]; urethane [PMID 28818685]; valproic acid [PMID 19136453, 21427059, 26272509, 27188386, 29154799].
KDM8 is in a complex with CDKN1A; RORA; RRM2B; TP53.